Inflammatory Transcription Factors by 14-3-3 Proteins
New insights into protein–protein interaction modulators in drug discovery and therapeutic advance. Hossam Nada, et al. Signal Transduct Target Ther. 2024;9(NA). PMC11621763, F10

Regulation of Inflammatory Transcription Factors by 14-3-3 Proteins. Key interactions between 14-3-3 isoforms and target transcription factors are illustrated to highlight the functional consequences of these interactions on inflammatory gene expression and signaling pathways. Created by Biorender

Text mining of the figure suggests these Homo sapiens genes: YWHAQ, GCLC, UGCG, HSP90AA1, HSP90B1, TRAP1, HSP90AB1, HSPA1A, HSPA4, TP53, TP63, TP73, BMP6, IKBKB, MAP3K7, NR2C2, IKBKG, PPM1B, MAP2K7, MAP2K1, MAP2K2, BRAF, SOAT1, STAT1, STAT2, STAT3, STAT4, STAT6, STAT5A, STAT5B, JAK1, JAK2, JAK3, TYK2
